Pheochromocytoma: The First Metabolic Endocrine Cancer
Pheochromocytoma: The First Metabolic Endocrine Cancer. Ivana Jochmanova, et al. Clin Cancer Res. ;22(20):5001-5011. PMC5074086, F1

After entering the cell, glucose is phosphorylated by HK1 and then most of it is degraded via glycolysis (A) to pyruvate. Pyruvate enters the mitochondria, where it is decarboxylated and oxidized by PDH enzyme complex to acetyl-CoA, the main source of energy for Krebs cycle. After entering the Krebs cycle, acetyl-CoA condensates with oxaloacetate to produce citrate, catalyzed by CS. Citrate either stays in the mitochondria and is converted to isocitrate by ACO, or is exported to the cytoplasm to be used as a precursor for lipid biosynthesis (via conversion by ACLY). Isocitrate is subsequently decarboxylated to α-ketoglutarate by IDH. α-ketoglutarate is then either converted to succinyl-CoA by α-KGDH complex or exits the mitochondria and serves as a precursor for amino acid biosynthesis. Succinyl-CoA is either transformed to succinate in the reaction catalyzed by SUCLG or can be utilized for porphyrin biosynthesis. Succinate is then oxidized to fumarate by SDH, which also represents complex II of the ETC (dotted circle/ellipse). Fumarate is hydrated to malate by FH and, finally, malate is oxidized by MDH to restore oxaloacetate. In the Krebs cycle, hydrogen atoms reduce NAD+ and FAD to NADH + H+ and FADH2 respectively, which feed the ETC to produce ATP. The Krebs cycle as a biosynthetic pathway produces intermediates that leave the cycle (cataplerosis) to be converted primarily to glutamate, GABA, glutamine and aspartate, and also to glucose derivatives and fatty acids. A minor part of glycolytic glucose-6-phosphate is redirected to the pentose phosphate pathway (B) to produce ribose-5-phosphate and NADPH, which will be used to synthetize nucleotides. The triose phosphates can be used for lipids and phospholipids. In normal cells, amino acids follow the physiological turnover of the proteins and little part is used to synthetize the nucleotide bases. After deamination, the remainder of amino acids are used for energy production.When Krebs cycle ketoacids are consumed or removed, they need to be replaced to permit the Krebs cycle sustained function. This process is called anaplerosis and is tightly coupled with cataplerosis (). The anaplerotic reactions of Krebs cycle include the catabolism of essential amino acids (histidine, isoleucine, leucine, lysine, methionine, phenylalanine, threonine, tryptophan, and valine) as well as odd chain fatty acids. Anaplerotic reactions provide the Krebs cycle with fumarate, oxaloacetate, α-ketoglutarate, malate, and succinyl-CoA. Oxaloacetate is formed via carboxylation of pyruvate by PC, from malate through oxidation by malate dehydrogenase, or by transamination of aspartate. Pyruvate can also be decarboxylated to malate. Glutaminolysis (C) serves as the source of the Krebs cycle intermediate α-ketoglutarate and oxidation of odd chain fatty acids or metabolism of methionine and isoleucine provide succinyl-CoA. Acetyl-CoA can be replenished from β-oxidation of fatty acids (D).Abbreviations: α-KGDH, alpha-ketoglutarate dehydrogenase; ACLY, ATP-citrate lyase; ACO, aconitase; ADP, adnesoine diphosphate; Aldo, aldolase; ATP, adenosine triphosphate; CO2, carbon dioxide; CoA, coenzyme A; CS, citrate synthase; DHAP, dihydroxyacetone phosphate; Eno, enolase; ETC, electron transport chain; FAD, flavin adenine dinucleotide; FADH2, reduced FAD; FH, fumarate hydratase; G3P, glycerol-3-phosphate; GA3PD, glyceraldehyde-3-phosphate dehydrogenase; GABA, gamma-aminobutyric acid; GDP, guanosine diphosphate; GLDH, glutamate dehydrogenase; GTP, guanosine triphosphate; H2O, water; HK, hexokinase; HS-CoA, Coenzyme A; IDH, isocitrate dehydrogenase; LDH, lactate dehydrogenase; MDH, malate dehydrogenase; NAD+, nicotinamide adenine dinucleotide, oxidized; NADH, reduced form of NAD; PC, pyruvate carboxylase; PDH, pyruvate dehydrogenase; PFK, phosphofructokinase; PGI, glucose-6-phosphate isomerase; PGK, phosphoglycerate kinase; PGM, phosphoglycerate mutase; Pi, inorganic phosphate; PK, pyruvate kinase; SDH, succinate dehydrogenase; SUCLG, succinyl-CoA synthetase; TCA, tricarboxylic acid; TPI, triosephosphate isomerase

Text mining of the figure suggests these Homo sapiens genes: CS, ACLY, MDH2, FH
